Organism: Homo sapiens
Source: Ramilowski location, location

Members (294):
- ADCY10, ADD1, ADD2, ADD3, ADI1, AIF1, AIF1L, ALDH3A2, AMER1, AMPH, AP1B1, AP1G1, AP1M1, AP1M2, AP1S1, AP1S2, AP1S3, AP2B1, AP2M1, AP2S1, AP3S1, AP5M1, AP5S1, APC2, ARFGAP2, ARFGAP3, ARHGEF4, ARL1, ARL3, ARL6, ATP6V0D1, ATP6V1D, AUP1, BIN2, CABP1, CABP2, CACNB1, CADPS2, CAMK2B, CAMK2D, CAMK2G, CCNY, CDC42, CDC42BPB, CDK16, CDK5R1, CDK5R2, CFL1, CHMP2A, CLIP1
- CLTA, CLTB, CLTC, CLU, COG1, COG2, COG4, COPB1, COPG1, CTNNA1, CYB5A, CYB5R3, CYLD, DDX19B, DIRAS1, DIRAS2, DIRAS3, DMD, DMPK, DTNBP1, DUSP15, EHD1, EHD2, EHD3, EIF5A, EPB41L3, EPB42, EPS15, ESR1, EZR, FAM120A, FARP1, FCHO1, FER, FERMT1, FERMT2, FES, FGR, FNBP1, FRMD6, FRMPD1, GAD2, GAP43, GBP1, GCA, GEM, GK, GNG10, GNG11, GNG12
- GNG13, GNG2, GNG3, GNG4, GNG5, GNG7, GNG8, GNGT1, GNGT2, GOLPH3, GORASP1, GPSM1, GRB7, HEPACAM, HGS, HMOX1, HRAS, ILK, INPP5B, IRS4, KASH5, KRAS, LAMTOR1, LCK, LIMS1, LIMS2, LITAF, LSP1, MAOA, MAOB, MAP3K7, MAPT, MAST2, MBP, MIEN1, MITD1, MPDZ, MRAS, MTMR1, MTOR, MX1, NCKAP1L, NF2, NOSTRIN, NOXO1, NRAS, NUP42, PACSIN2, PALM, PARVA
- PARVB, PDCD10, PDE6A, PDE6C, PDXP, PEX14, PEX19, PHKA1, PHKA2, PHKB, PIP5K1C, PLEKHH2, PLIN3, PLSCR1, PML, PNPLA6, PRMT8, PTK2, PTK2B, PTPN1, PTPN3, RAB10, RAB11B, RAB13, RAB14, RAB15, RAB18, RAB19, RAB1B, RAB25, RAB26, RAB28, RAB29, RAB2B, RAB31, RAB33A, RAB35, RAB38, RAB39A, RAB39B, RAB3A, RAB3B, RAB3C, RAB3D, RAB40A, RAB40AL, RAB40B, RAB40C, RAB44, RAB4B
- RAB5B, RAB7A, RAB8A, RAB8B, RAB9A, RAB9B, RALA, RALB, RANGAP1, RAP2A, RAP2B, RAPH1, RAPSN, RASD1, RASL10A, RASL10B, RBSN, RDX, RHEB, RHOA, RHOC, RHOD, RHOF, RHOG, RHOJ, RHOU, RND1, RND2, RP2, RSAD2, S100A6, SCOC, SEC13, SEC23IP, SEC31A, SEC31B, SERP2, SGIP1, SHB, SMCP, SMURF1, SNAPIN, SNTG2, SNX1, SNX10, SNX11, SNX12, SNX13, SNX15, SNX16
- SNX17, SNX18, SNX2, SNX20, SNX4, SNX5, SNX6, SNX8, SNX9, SOCS7, SPIRE1, SPRED2, SPRY4, SRI, STAM, STAM2, STARD13, STMN2, STOM, STX12, SVIL, SYMPK, SYN3, SYNE1, SYNE2, SYTL1, TAX1BP3, TJP1, TLN2, TNK2, TNS2, TOMM34, TPR, TRAF4, TULP1, UTRN, VCL, VPS11, VPS16, VPS18, VPS33B, WDFY3, WIPI2, YKT6

Category: cytoplasmic side